mtrB regulon
Bacillus subtilis subsp. subtilis str. 168, Abasy Atlas

Regulator gene: BSU22770, tryptophan operon RNA-binding attenuation protein (TRAP)

Targets with both effects (9):
- hisC (BSU22620), histidinol-phosphate aminotransferase: weak evidence
- trpB (BSU22640), tryptophan synthase beta chain: weak evidence
- trpC (BSU22660), indole-3-glycerol phosphate synthase: weak evidence
- trpA (BSU22630), tryptophan synthase alpha chain: weak evidence
- trpF (BSU22650), N-(5'-phosphoribosyl)anthranilate isomerase: weak evidence
- trpD (BSU22670), anthranilate phosphoribosyltransferase: weak evidence
- trpE (BSU22680), anthranilate synthase component 1: weak evidence
- aroA (BSU29750), 5-enolpyruvylshikimate-3-phosphate synthetase AroA: weak evidence
- tyrA (BSU22610), prephenate dehydrogenase: weak evidence
